Basal ganglia circuit
Development of allosteric modulators of GPCRs for treatment of CNS disorders. Hilary Highfield Nickols, et al. Neurobiol Dis. ;61:10.1016/j.nbd.2013.09.013. PMC3875303, F1

Basal ganglia circuit. The basal ganglia are a collection of interconnected deep gray subcortical nuclei that are essential in the control of motor function. The major input nucleus of the basal ganglia is the striatum (caudate and putamen). The cerebral cortex sends stimulatory inputs to the striatum, including primary motor cortex. The major output nuclei include the substantia nigra pars reticulata (SNr) and the internal globus pallidus (GPi). Two major parallel pathways project from the striatum to the major output nuclei of the basal ganglia. The direct pathway contains inhibitory projections from the striatum to the output nuclei. GABAergic neurons in the striatum that express D1 dopamine receptors project to the SNr and GPi. The indirect pathway is polysynaptic, and ends in excitatory projections to the output nuclei from the subthalamic nucleus (STN). GABAergic neurons in the striatum that express D2 dopamine receptors project to the external globus pallidus (GPe), and subsequently the GPe sends inhibitory projections to the STN. The result of disruption of the indirect pathway is disinhibition of the STN, and net increased excitatory stimulation to the output nuclei. The balanced activity between the direct pathway inhibition of the output nuclei and the indirect pathway excitation is essential for the normal control of motor activity. The action of dopamine in the striatum decreases transmission through the indirect pathway and increases transmission through the direct pathway. Loss of dopamine neurons in the substantia nigra pars compacta (SNc) in PD leads to decreased inhibitory tone in the direct pathway with subsequent increased stimulatory tone in the indirect pathway, increased GABAergic tone at the thalamus and reduced excitation of the motor cortex. Metabotropic glutamate receptors are expressed throughout the basal ganglia. The Group I receptors (mGlu1 and mGlu5) are expressed in multiple locations in the basal ganglia. They are located post-synaptically, and inhibit the basal ganglia response to dopamine. Group II receptors (mGlu2/3) are located presynaptically to the cortico-striatal, STN-SNr, and STN-SNc synapses. Of the Group III receptors, mGlu4 is known to modulate corticostriatal, STN-SNr, as well as intrastriatal GABAergic synapses. Cholinergic systems modulate basal ganglia function. Of primary importance, tonically active cholinergic interneurons in the striatum release acetylcholine to modulate basal ganglia and motor function. They act project to neighboring medium spiny neurons in the striatum. Muscarinic acetylcholine receptors are expressed in the basal ganglia. M1, M2, M4 receptors are expressed in the striatum, with M5 receptors expressed on dopaminergic neurons in the ventral tegmental area (VTA) and SNc. M4 receptors colocalize with D1 expressing neurons in the striatum. The development of subtype specific allosteric modulators of muscarinic ACh receptors will allow for further characterization of their location and function in the basal ganglia circuit. Adapted from , , , and .

Candidate Homo sapiens genes, from OCR of the figure and alias matching: GYPE, EEF1A2, GPI, GNPDA1, GRM5, GRM1, GRM2, GRM4, FGFR3
